tetrachlorodian
Chrysemys picta, Comparative Toxicogenomics Database, MeSH C041181

Interactions in context:
- tetrachlorodian inhibits the reaction [[6-fluorotestosterone co-treated with Norgestrel] binds to and results in increased activity of AR protein] (PMID 33049310)
- tetrachlorodian binds to and results in increased activity of ESR1 protein (PMID 33049310)
- tetrachlorodian binds to and results in increased activity of THRA protein (PMID 33049310)
